TCEAL4: innate immunity interactions
Curated in InnateDB. Organism: Homo sapiens.

USP11 interacts with TCEAL4 (physical association). anti tag coimmunoprecipitation, epithelial cell, embryonic kidney cell line, PMID 19615732; affinity chromatography technology, PMID 19615732